Regulated entity: 3,4-dihydroxyphenylacetaldehyde
Type: small molecule
Organism: Homo sapiens
Identifier: CHEBI:27978

Curated causal relations that act on it:
MAOA (Amine oxidase [flavin-containing] A) up-regulates the quantity of 3,4-dihydroxyphenylacetaldehyde (small molecule) by chemical modification.
  Evidence (NBK536726; Homo sapiens; brain): Dopamine is metabolized after reuptake into dopaminergic neurons or glial cells  It undergoes oxidative deamination, catalyzed by the enzyme monoamine oxidase (MAO) in the presence of flavin adenine dinucleotide (FAD), to produce reactive aldehyde 3,4-dihydroxyphenylacetaldehyde (DOPAL).

MAOB (Amine oxidase [flavin-containing] B) up-regulates the quantity of 3,4-dihydroxyphenylacetaldehyde (small molecule) by chemical modification.
  Evidence (NBK536726; Homo sapiens; brain): Dopamine is metabolized after reuptake into dopaminergic neurons or glial cells  dopamine is metabolized to 3-methoxytyramine by COMT, which is in turn converted to 3-methoxy-4-hydroxyacetaldehyde by MAO.

3-methoxytyramine (small molecule) up-regulates the quantity of 3,4-dihydroxyphenylacetaldehyde (small molecule) as its precursor.
  Evidence (NBK536726; Homo sapiens; brain): Dopamine is metabolized after reuptake into dopaminergic neurons or glial cells  dopamine is metabolized to 3-methoxytyramine by COMT, which is in turn converted to 3-methoxy-4-hydroxyacetaldehyde by MAO.

dopamine (small molecule) up-regulates the quantity of 3,4-dihydroxyphenylacetaldehyde (small molecule) as its precursor.
  Evidence (NBK536726; Homo sapiens; brain): Dopamine is metabolized after reuptake into dopaminergic neurons or glial cells  It undergoes oxidative deamination, catalyzed by the enzyme monoamine oxidase (MAO) in the presence of flavin adenine dinucleotide (FAD), to produce reactive aldehyde 3,4-dihydroxyphenylacetaldehyde (DOPAL).
  Evidence (NBK536726; Homo sapiens; brain): Dopamine is metabolized after reuptake into dopaminergic neurons or glial cells  dopamine is metabolized to 3-methoxytyramine by COMT, which is in turn converted to 3-methoxy-4-hydroxyacetaldehyde by MAO.

serotonin (small molecule) up-regulates the quantity of 3,4-dihydroxyphenylacetaldehyde (small molecule) as its precursor.
  Evidence (PMID 31024440; Homo sapiens; brain): Following release, 5-HT receptor activation and reuptake by 5-HT transporter (5-HTT), serotonin is degraded by MAO (monoamine oxidase) and ALDH (aldehyde dehydrogenase) into 5-hydroxyindole-3-acetic acid (5-HIAA).